# compound 52 [PMID: 28541707]
Type: synthetic organic

Targets:
phosphatidylinositol-4,5-bisphosphate 3-kinase catalytic subunit alpha [PIK3CA] (inhibitor, inhibition; pIC50 5.9; human; PMID 28541707)
phosphatidylinositol-4,5-bisphosphate 3-kinase catalytic subunit delta [PIK3CD] (inhibitor, inhibition, selective; pIC50 8.8; human; PMID 28541707)
phosphatidylinositol-4,5-bisphosphate 3-kinase catalytic subunit gamma [PIK3CG] (inhibitor, inhibition; pIC50 6.8; human; PMID 28541707)